Organism: Candida albicans SC5314
Source: YEASTRACT+ (part 1 of 2)
Targets: 2017 genes: 0 with DNA binding evidence, 2017 with expression evidence, 0 with both
Sign: positive means that the factor raises the gene's expression

Northern blot - wt vs TF mutant (indirect evidence; PMID 27385340). Strain SC5314. Condition: Phosphate limitation (16h). Genes positively regulated (4):
GPD2, PHO100, PHO84, RHR2

Northern blot - wt vs TF mutant (indirect evidence; PMID 27385340). Strain SC5314. Condition: Phosphate repletion (10 mM phosphate) during 2h. Genes negatively regulated (1):
SOD1

Northern blot - wt vs TF mutant (indirect evidence; PMID 27385340). Strain SC5314. Condition: Phosphate repletion (10 mM phosphate) during 2h. Genes positively regulated (1):
SOD3

RT-PCR - wt vs TF mutant (indirect evidence; PMID 32761264). Strain SN152. Condition: White-state cells in Lee's glucose medium at 25.C (control). Genes negatively regulated (3):
OP4, WOR1, WOR3

RT-PCR - wt vs TF mutant (indirect evidence; PMID 32761264). Strain SN152. Condition: White-state cells in Lee's glucose medium with low phsphate (50 microM) at 25.C. Genes negatively regulated (3):
OP4, WOR1, WOR3

RNA-seq - wt vs TF mutant (indirect evidence; PMID 27385340). Strain SC5314. Condition: Phosphate repletion (10 mM phosphate) during 2h. Genes negatively regulated (1033):
AAF1, AAT1, ABC1, ACB1, ACC1, ACE2, ACF2, ACS2, ADE1, ADE13, ADE2, ADE5,7, VIP1, AGT1, AGE2, AHA1, AHR1, ALG7, ALG9, APC1, APE3, APG7, APL2, APL4, APN1,
ARC40, ARD, ARH2, ARO7, ARO8, ASE1, ASH1, ASK1, ATC1, ATG9, BBC1, BMT5, BMT6, BMT7, BRG1, BRN1, BUD6, C1_00200C_A, C1_00210C_A, C1_00370W_A, C1_00470C_A, C1_00510W_A, C1_00530C_A, C1_00570C_A, C1_00760W_A,
KRP1, C1_01080W_A, C1_01190C_A, C1_01290C_A, C1_01360C_A, C1_01460W_A, C1_01510W_A, C1_01590C_A, C1_01620C_A, C1_01750W_A, C1_02030C_A, C1_02370C_A, C1_02440C_A, MNN44, C1_02740C_A, RSC2, C1_02970W_A, C1_03040W_A, C1_03140W_A, C1_03180W_A, C1_03270W_A, C1_03440C_A, SIP3, C1_03460C_A, C1_03490W_A,
C1_03690W_A, C1_04340C_A, C1_04350C_A, C1_04470C_A, C1_04490W_A, C1_04640W_A, C1_04840C_A, C1_04910C_A, C1_04930C_A, C1_05010C_A, C1_05320C_A, C1_05650W_A, C1_05950C_A, C1_06000W_A, C1_06250W_A, C1_06480C_A, C1_06560W_A, C1_06600W_A, NAA20, C1_06700W_A, C1_06890C_A, C1_07060C_A, C1_07100C_A, C1_07210C_A, C1_07340W_A,
C1_07650W_A, ECO1, C1_07850C_A, C1_08140W_A, C1_08240C_A, C1_08470W_A, C1_08490W_A, YPK1, C1_08760W_A, C1_08960W_A, C1_09000W_A, MNN47, C1_09280W_A, C1_09520C_A, C1_09810W_A, C1_10140C_A, C1_10420C_A, C1_10500W_A, C1_10510W_A, C1_10540C_A, C1_10690W_A, C1_10710C_A, C1_10820C_A, C1_10890C_A, C1_10920W_A,
C1_11180C_A, C1_11270W_A, C1_11300C_A, C1_11430W_A, C1_11530C_A, C1_11570W_A, C1_11580W_A, C1_11730W_A, POM1, C1_12150C_A, C1_12480W_A, C1_12640W_A, C1_12880C_A, C1_13500C_A, C1_13560W_A, C1_13810W_A, C1_14050C_A, C1_14310W_A, LSM5, C1_14430C_A, C1_14560C_A, C2_00060C_A, C2_00230W_A, C2_00270C_A, C2_00280C_A,
C2_00350W_A, C2_00490W_A, RSC58, C2_00650W_A, C2_00770W_A, C2_00820W_A, RSC4, C2_00940W_A, C2_01240C_A, C2_01250W_A, C2_01260W_A, C2_01420C_A, C2_01500W_A, C2_01530C_A, C2_01920C_A, C2_02050C_A, C2_02290C_A, C2_02500W_A, C2_02570W_A, C2_02660W_A, C2_02820C_A, C2_02870W_A, BNA31, C2_03340W_A, C2_03450W_A,
C2_03760C_A, C2_03890W_A, C2_04110W_A, CIS303, C2_04450W_A, C2_05060C_A, C2_05510C_A, C2_05590C_A, C2_05800C_A, C2_06080C_A, PPX1, C2_06120C_A, C2_06140C_A, C2_06160W_A, C2_06230W_A, C2_06430C_A, C2_06520C_A, CIS302, C2_06570C_A, C2_06920C_A, SNF12, C2_07110C_A, C2_07220W_A, C2_07240C_A, C2_07440C_A,
C2_07510W_A, C2_07580W_A, C2_07650C_A, C2_07760W_A, C2_07790C_A, C2_07920W_A, C2_08380C_A, C2_08460C_A, C2_08660C_A, C2_08850C_A, C2_08900W_A, C2_08960C_A, C2_09070C_A, C2_09280C_A, C2_09670C_A, C2_09680W_A, C2_09780C_A, C2_09810C_A, C2_09860C_A, C2_09910C_A, C2_10060C_A, C2_10300C_A, C2_10630W_A, C2_10670W_A, C2_10720C_A,
ORC2, C2_10860C_A, C3_00130C_A, C3_00270C_A, C3_00380C_A, C3_00410C_A, C3_00420W_A, C3_00440W_A, C3_00470W_A, C3_00500C_A, C3_00530C_A, C3_00570C_A, C3_00790W_A, C3_00830C_A, C3_00890C_A, C3_00910W_A, C3_01100W_A, C3_01190C_A, C3_01570W_A, C3_01690W_A, C3_02080W_A, C3_02090C_A, C3_02340W_A, C3_02620C_A, C3_02710W_A,
C3_02770C_A, C3_02790W_A, C3_02900W_A, C3_02910W_A, WSS1, C3_02980C_A, C3_03070W_A, C3_03100C_A, C3_03160C_A, C3_03510C_A, C3_03670W_A, C3_03680W_A, C3_03930W_A, C3_04170W_A, C3_04210W_A, C3_04260W_A, C3_04360W_A, C3_04700W_A, C3_05010C_A, C3_05060W_A, C3_05080W_A, C3_05150W_A, C3_06280W_A, C3_06290W_A, C3_06400C_A,
C3_06440W_A, C3_06520C_A, C3_06530W_A, C3_06600C_A, C3_06630W_A, C3_06680C_A, C3_06690C_A, C3_06810W_A, C3_07110W_A, C3_07140C_A, C3_07460W_A, PRP19, C3_07490W_A, C3_07540C_A, C3_07700W_A, C3_07770C_A, C3_07920W_A, C3_07940W_A, VMA6, C4_00030C_A, C4_00060W_A, C4_00100C_A, C4_00470C_A, C4_00580W_A, C4_00610W_A,
C4_00680W_A, C4_00740W_A, C4_00750C_A, C4_00840W_A, C4_00860C_A, C4_01240C_A, C4_01280C_A, C4_01760W_A, C4_01830C_A, C4_01950W_A, C4_02040W_A, C4_02160C_A, C4_02200C_A, C4_02210W_A, C4_02400C_A, C4_02450W_A, C4_02570C_A, SLX4, C4_02680C_A, C4_02690W_A, C4_02770C_A, C4_02820W_A, C4_03230C_A, AIF1, C4_03370C_A,
C4_03580W_A, C4_03720C_A, C4_04010W_A, C4_04250W_A, C4_04500C_A, C4_04510W_A, C4_04660C_A, C4_04720W_A, C4_04860W_A, C4_04920W_A, C4_05350W_A, C4_05640C_A, C4_05810W_A, C4_05850C_A, C4_05900C_A, C4_05970W_A, C4_05980C_A, REV1, C4_06090C_A, C4_06200W_A, C4_06280C_A, SYF1, C4_06440C_A, C4_06860C_A, C4_06940C_A,
C4_06950W_A, C4_06960W_A, MNN46, C4_07200C_A, C4_07220C_A, C5_00050W_A, C5_00090C_A, C5_00170W_A, EIP1, C5_00580W_A, C5_00750C_A, C5_00790C_A, C5_00840W_A, C5_01070C_A, C5_01170W_A, C5_01220W_A, C5_01230C_A, C5_01310W_A, C5_01420W_A, C5_01440C_A, C5_01880C_A, C5_02020C_A, DOP1, C5_02060W_A, C5_02200W_A,
C5_02640W_A, C5_02690W_A, C5_02810W_A, C5_03000C_A, RUT1, C5_03690W_A, C5_03740W_A, C5_03780C_A, C5_03840W_A, C5_03930C_A, C5_04170W_A, C5_04300C_A, C5_04310W_A, C5_04420W_A, C5_04480C_A, C5_04540C_A, C5_04710W_A, C5_05000C_A, C5_05200C_A, C5_05210W_A, C5_05340W_A, C5_05350W_A, C5_05440C_A, C6_00080C_A, C6_00090W_A,
RHT1, C6_00120W_A, C6_00180C_A, C6_00190W_A, C6_00210W_A, C6_00230W_A, C6_00240C_A, C6_00250W_A, C6_00260W_A, C6_00390W_A, C6_00400C_A, C6_00540W_A, C6_00660C_A, C6_00680C_A, C6_00710W_A, C6_00810C_A, C6_00890W_A, C6_01090C_A, C6_01130W_A, C6_01380C_A, C6_01450C_A, C6_01490C_A, C6_01550C_A, C6_01750C_A, C6_01780C_A,
C6_01870C_A, C6_01960W_A, C6_02190C_A, C6_02250W_A, C6_02540C_A, C6_02580W_A, VPS9, C6_02650C_A, C6_02760W_A, C6_02980C_A, C6_02990W_A, C6_03040C_A, C6_03280W_A, C6_03310W_A, C6_03420W_A, C6_03520C_A, CCZ1, PHO80, C6_03880W_A, C6_03950C_A, C6_03960W_A, C6_04340W_A, C6_04420W_A, C6_04440C_A, C6_04550C_A,
C7_00120W_A, C7_00230W_A, C7_00250C_A, C7_00260C_A, C7_00270W_A, C7_00310C_A, C7_00380W_A, C7_00490C_A, C7_00600C_A, C7_00760C_A, MDM12, C7_01190W_A, C7_01230C_A, C7_01650W_A, C7_01880C_A, C7_01910C_A, C7_02450W_A, C7_02780W_A, C7_03200C_A, C7_03210W_A, C7_03460W_A, C7_03500W_A, C7_03650W_A, C7_03830C_A, C7_03970C_A,
C7_04160W_A, C7_04170W_A, C7_04240C_A, C7_04260W_A, C7_04280C_A, SYF2, CAC2, CAF16, CAN3, CAP4, CAR1, CBF1, CBP1, CCE1, CCN1, CDC13, CDC14, CDC15, CDC20, CDC21, CDC23, CDC45, CDC46, CDC47, CDC5,
CDC54, CDL1, CEF1, CET1, CFL2, CHO1, CHS1, CHS2, CHS8, CHT2, CIS2, CLB2, CMK1, CNH1, COG4, CRL1, CRN1, CR_00060C_A, CR_00110W_A, CR_00130C_A, CR_00350W_A, CR_00750C_A, CR_00880W_A, CR_00990W_A, CR_01420W_A,
CR_01670W_A, CR_01770C_A, CR_01810C_A, CR_02100C_A, CR_02380C_A, CR_02570C_A, CR_02590C_A, CR_03020C_A, CR_03220C_A, CR_03260W_A, CR_03330W_A, CR_03340C_A, CR_03430W_A, CR_03520C_A, CR_03540W_A, CR_03620C_A, CR_03710C_A, CR_03960C_A, CR_04120C_A, CR_04220C_A, CR_04230W_A, CR_04450C_A, CR_04600W_A, CR_04650W_A, CR_04680C_A,
CR_05010W_A, CR_05030W_A, CR_05140W_A, CR_05310W_A, CR_05440W_A, CR_05450C_A, CR_05460W_A, CR_05500C_A, CR_05750W_A, CR_05770W_A, CR_05900W_A, CR_06290C_A, CR_06310W_A, CR_06550C_A, SPC97, CR_07160C_A, CR_07190W_A, CR_07200W_A, CR_07250C_A, CR_07310W_A, CR_07460C_A, CR_07470W_A, CR_07910C_A, CR_08430W_A, CR_08450C_A,
CR_08470W_A, UBC9, CR_08590W_A, CR_08610W_A, CR_08620C_A, CR_08650C_A, CR_08670C_A, CR_08980C_A, CR_09050C_A, CR_09990W_A, CR_10180W_A, CR_10380C_A, CR_10430C_A, CR_10440W_A, CR_10610C_A, CR_10630W_A, CR_10800C_A, CSM3, CTA24, CTA3, CTA4, CTA6, CTA7, CTF8, CTR2,
CWH41, CWT1, CYK3, DAC1, DAL1, DAL8, DAL9, DAM1, DAO2, DCK2, DCR1, DCW1, DEM1, DES1, DFG10, DFG16, DFG5, DIP5, DIT1, DLD2, DOA1, DOA4, DOS2, DPM2, DUN1,
DUR32, DUR7, DUT1, EAP1, EBP7, ECM3, ECM38, ECM42, ELA1, ELC1, ENG1, ENO1, ERG1, ERG11, ERG24, ERG26, ERG7, ERV46, ESP1, EST1, ETR1, FAA2, FAA2-3, FAA4, FAD1,
FAD2, FAS1, FAS2, FAV3, FCA1, FCY2, FGR23, FGR24, FGR29, FGR32, FGR34, FGR39, FGR50, FGR6-1, FGR6-10, FMO1, FPG1, FRP3, FRP6, FRS2, FTH1, GCV1, GCV2, GCV3, GDB1,
GIN4, GLC3, GLK1, GLK4, GOR1, GPI13, GPM1, GPT1, GPX2, GSL1, GTR1, GUT1, GUT2, GYP1, GYP5, HAT1, HAT2, HCM1, HET1, HEX1, HFL1, HGT13, HGT14, HGT20, HGT3,
HGT4, HGT5, HIR1, HIS4, HMI1, HMX1, HOG1, HOL4, HOS1, HOS3, HPA2, HSL1, HTA1, HTS1, HUT1, HXK2, HXT5, IFA14, IFA4, IFU5, IHD1, ILS1, ILV3, IML1, IML2,
INN1, INP51, IPK2, IQG1, IRR1, IRS4, KIN3, KIP3, KIP4, KSR1, LAB5, LAT1, LEM3, LEU5, LIG1, LIG4, LIP1, LIP6, LPT1, LYS14, LYS143, MCA1, MCM2, MCM6, MCT1,
MDL1, MEC3, MED16, MED18, MED20, MED3, MGM101, MHP1, MID1, MIM1, MIT1, MLC1, MLH1, MLH3, MMD1, MMS21, MMS22, MNL1, MNN10, MNN13, MNN14, MNN15, MNT3, MOB1, MOB2,
MPS1, MRP8, MRR2, MRS2, MRV1, MRV2, MSB1, MSH2, MSH6, MSK1, MTM1, MTR2, MUQ1, MVD, NAB3, NAG1, NAG6, NAT5, NBN1, NCB2, NIK1, NIT3, NOG2, NPL3, NPL6,
NPR2, NPT1, NRG1, NRM1, NUP159, NUP85, OLE1, OPT5, OPT6, ORC1, ORF298, PAN3, PCL2, PCL7, PDA1, PDB1, PDX1, PDX3, PEP8, PEX13, PEX5, PEX7, PGA10, PGA18, PGA23,
PGA32, PGA33, PGA45, PGA46, PGA52, PGA54, PGA59, PGA6, PGA62, PGA63, PGA7, PGI1, PHO13, PHR1, PHR2, PIKA, PKH3, PLB5, PLD1, PMS1, POB3, POL2, POL3, POX18, PPG1,
PPH3, PPS1, PPT2, PRA1, PRD1, PRN1, PRN3, PRO1, PRP13, PRR2, PSD1, PSF1, PTC6, PTR22, PUP1, PUP2, PUT4, PXA1, QDR2, RAD1, RAD14, RAD18, RAD2, RAD51, RAD52,
RAD53, RAD54, RAD57, RAD59, RAD9, RAP1, RBE1, RBR3, RBT1, RBT4, RBT5, RCH1, RDH54, RDN5, RDN58, REP1, RFA1, RFA2, RFC1, RGD3, RHD2, RIA1, RIC1, RIM13, RNH35,
RPD31, RPN5, RPN8, RPP1B, RPR1, RPS14B, RPS30, RPT1, RSR1, RTA2, RTA4, RVB2, SAC1, SAC7, SAM4, SAP1, SAP10, SAP30, SAP4, SAR1, SCS7, SCW11, SDH1, SEC10, SEC12,
SEC13, SEC18, SEC20, SEC23, SEC24, SEC3, SEC72, SEH1, SER1, SER2, SET1, SET6, SFI1, SFT1, SFT2, SGS1, SHM2, SHP1, SIW14, SKO1, SLD1, SMC2, SMC4, SMI1B, SNF5,
SNG4, SNP3, SNX4, SOL1, SOL3, SOU2, SPC2, SPC3, SPC98, SPO1, SPO22, SPT10, SPT14, SPT20, SPT6, SRO77, SRP101, SSA2, SSP96, SST2, STD1, STE13, STE50, STT3, SUA72,
SUC1, SUN41, SWD1, SWD2, SWE1, SWI4, SWI6, SYN8, TAZ1, TBF1, TCC1, TERT, TLO13, TLO4, TLO5, TOS1, TOS4, TPO2, TPS2, TPS3, TPT1, TRM12, TSC11, TSM1, TUS1,
TYS1, UGA32, UGA33, URA1, VAM3, VID21, VID27, VPS23, VPS28, VPS33, VPS34, VPS36, VPS4, VPS53, VTC4, YBL053, YCG1, YCS4, YEA4, YKU80, YMX6, YPT7, YVC1, ZCF11, ZCF18,
ZCF2, ZCF30, ZCF32, ZCF9, tA(UGC)3mt, tG(CCC)1, tP(AGG)1, C1_04250C_A

RNA-seq analysis - WT vs TF Deletion (indirect evidence; PMID 27385340). Strain JC1936. Condition: Grown at 30 ºC in YPD medium with phosphate limitation for 16h. Transcription factor gene deletion. Genes regulated, sign not stated (950):
AAT22, ABP1, ACH1, ACP12, ADA2, ADE6, ADK1, ADR1, AFG1, AGA1, AGC1, AGO1, ALD6, ALI1, ALS2, ALS4, ALT1, AMO1, AOX1, APM1, APT1, ARF1, ARG3, ARG5,6, ARO10,
ARP1, ARX1, ASM3, ATO1, ATO6, ATX1, BFA1, BIO2, BLP1, BMS1, BMT1, BMT3, BMT4, BMT9, BNA4, BRE1, BTA1, BUB1, BUB2, BUB3, BUL4, C1_00160C_A, C1_00190C_A, C1_00270W_A, C1_00450C_A,
C1_00460W_A, C1_00790W_A, C1_00880W_A, C1_00970W_A, C1_00980W_A, ORC6, C1_01180C_A, C1_01250W_A, HOT1, C1_01580W_A, C1_01910W_A, C1_02020W_A, C1_02240W_A, C1_02270C_A, C1_02380C_A, C1_02490C_A, C1_02510W_A, MNN43, C1_02780W_A, C1_02830W_A, C1_03120W_A, C1_03170C_A, C1_03280W_A, C1_03790C_A, C1_03870C_A,
C1_03950C_A, IFD1, C1_04040C_A, C1_04180W_A, C1_04370C_A, C1_04430C_A, C1_04460C_A, C1_04590W_A, C1_04600C_A, C1_04800C_A, C1_04820C_A, C1_04970W_A, C1_05180C_A, C1_05230W_A, C1_05270C_A, C1_05520W_A, C1_05550C_A, C1_05630C_A, C1_05690C_A, C1_05790W_A, C1_05920W_A, C1_06070W_A, C1_06430C_A, C1_06820W_A, C1_06840C_A,
C1_06860W_A, C1_06980C_A, C1_07160C_A, C1_07220W_A, C1_07360W_A, C1_07400C_A, C1_07470C_A, C1_07610C_A, C1_07810C_A, C1_07920W_A, C1_07980C_A, C1_07990C_A, C1_08110W_A, C1_08610C_A, C1_08680C_A, C1_08690W_A, C1_08730W_A, C1_08900W_A, C1_09440W_A, C1_09620C_A, C1_09710C_A, C1_09790C_A, C1_10170W_A, C1_10240C_A, C1_10350C_A,
C1_10410W_A, C1_10470W_A, C1_10620W_A, C1_10980W_A, C1_11020W_A, C1_11080W_A, C1_11160C_A, C1_11620W_A, C1_11740W_A, C1_11880W_A, C1_11900C_A, C1_11970C_A, C1_12110C_A, C1_12140W_A, C1_12470W_A, MMS2, C1_12910W_A, C1_12980W_A, C1_13130C_A, CGA1, ZMS1, C1_14020W_A, C1_14080W_A, C1_14090W_A, C1_14320C_A,
C1_14500C_A, C1_14530W_A, HMA1, C2_00180C_A, C2_00290W_A, C2_00400C_A, C2_00410C_A, C2_00540W_A, C2_00600C_A, C2_00760C_A, C2_00920W_A, C2_01030W_A, C2_01070W_A, C2_01230W_A, C2_01630W_A, C2_01690W_A, C2_01740C_A, C2_02230C_A, C2_02280W_A, C2_02300W_A, C2_02390W_A, C2_02540W_A, C2_02550C_A, C2_03560C_A, C2_03910C_A,
C2_03950W_A, C2_03970W_A, C2_04080W_A, C2_04120C_A, C2_04160W_A, C2_04340C_A, C2_04790C_A, C2_04830W_A, C2_05160C_A, C2_05300C_A, C2_05330C_A, C2_05400W_A, C2_05560W_A, C2_05820W_A, C2_06270W_A, C2_06280C_A, C2_06760C_A, C2_07030C_A, ZTA1, C2_07180W_A, C2_07190C_A, C2_07200W_A, C2_07250C_A, C2_07270W_A, C2_07280W_A,
C2_07370W_A, C2_07390C_A, C2_07410W_A, C2_07420W_A, C2_07430C_A, C2_07540W_A, C2_07680W_A, C2_07690W_A, C2_07800W_A, C2_08090W_A, C2_08200W_A, C2_08260W_A, C2_08540C_A, C2_08580W_A, C2_08740W_A, C2_09000C_A, C2_09250W_A, C2_09420W_A, C2_09610W_A, C2_09690C_A, C2_09710C_A, C2_09870W_A, C2_10070W_A, C2_10330C_A, C2_10650W_A,
C2_10730W_A, C2_10740C_A, C3_00170C_A, C3_00230C_A, C3_00450C_A, C3_00620C_A, C3_01230C_A, C3_01260C_A, C3_01280W_A, C3_01310W_A, C3_01420C_A, C3_01540W_A, PAL1, C3_01950C_A, C3_02070C_A, C3_02140C_A, C3_02200W_A, C3_02290W_A, C3_02350W_A, C3_02720W_A, C3_02750W_A, C3_02990C_A, C3_03130C_A, C3_03190C_A, C3_03210W_A,
C3_03270W_A, C3_03440C_A, PHB12, QCR6, C3_04370C_A, C3_04410C_A, C3_04450C_A, C3_04620C_A, C3_04630W_A, C3_04650W_A, C3_04690C_A, C3_04720C_A, C3_04750W_A, C3_04790W_A, C3_05160C_A, C3_05320W_A, C3_05440C_A, C3_05510W_A, C3_05760W_A, C3_05940C_A, C3_06040W_A, C3_06050C_A, C3_06240C_A, C3_06370C_A, C3_06940W_A,
EVP1, C3_07670W_A, C3_07800C_A, C4_00070C_A, C4_00420C_A, C4_00530C_A, C4_00820W_A, C4_00850C_A, C4_00910C_A, C4_01140C_A, C4_01310W_A, C4_01470W_A, C4_01710C_A, C4_01800W_A, C4_01840C_A, C4_01860C_A, C4_01910W_A, C4_01960C_A, C4_01990W_A, C4_02080W_A, HQD2, C4_02930W_A, C4_03080W_A, CPD2, C4_03410W_A,
C4_03460C_A, C4_03500C_A, C4_03780C_A, C4_03810W_A, C4_03880W_A, C4_03920W_A, C4_03950C_A, C4_03960W_A, C4_04090C_A, C4_04230W_A, C4_04280C_A, C4_04760C_A, C4_04820C_A, C4_04980W_A, C4_04990C_A, C4_05010W_A, C4_05360C_A, C4_05730W_A, C4_05820W_A, C4_06240W_A, C4_06430C_A, C4_07210W_A, C4_07240W_A, C5_00320W_A, C5_00610C_A,
C5_00800C_A, C5_00810C_A, C5_00820W_A, C5_01020C_A, C5_01050C_A, PPR4, C5_01490C_A, C5_01610W_A, C5_01730W_A, C5_02040W_A, C5_02190C_A, C5_02220C_A, C5_02350C_A, OPY1, C5_02730C_A, C5_02740W_A, C5_02800C_A, C5_02850W_A, C5_02980C_A, C5_02990W_A, C5_03210C_A, C5_03410C_A, C5_03450W_A, C5_03470C_A, C5_03490C_A,
C5_03650C_A, C5_03770C_A, C5_03910C_A, C5_03920C_A, C5_04030W_A, C5_04380C_A, C5_04390C_A, C5_04410C_A, C5_04530W_A, C5_04620C_A, C5_04770W_A, C5_04890C_A, C5_04940W_A, C5_04980W_A, C5_05060C_A, MSS2, C5_05140W_A, C5_05240C_A, C5_05250C_A, C5_05360C_A, C5_05460C_A, C6_00360C_A, C6_00550W_A, C6_00760W_A, C6_00770C_A,
C6_00920W_A, C6_00930C_A, C6_01050W_A, C6_01200W_A, C6_01400W_A, C6_01890C_A, C6_01980C_A, C6_02160W_A, C6_02300C_A, C6_02420W_A, C6_02430W_A, C6_02460C_A, C6_02480W_A, C6_02560W_A, EMF1, C6_03320W_A, C6_03530C_A, C6_03620C_A, C6_03730C_A, C6_04510C_A, C7_00190W_A, C7_00630C_A, C7_01020C_A, C7_01030C_A, C7_01100C_A,
C7_01150W_A, C7_01160C_A, C7_01350C_A, C7_01440W_A, C7_01510W_A, COE2, C7_01610W_A, C7_01690W_A, MCP1, C7_02010C_A, C7_02080W_A, C7_02120C_A, C7_02130W_A, C7_03140W_A, C7_03280C_A, C7_03310W_A, C7_03350C_A, C7_03380W_A, C7_03400C_A, C7_03470W_A, C7_03640C_A, C7_03690W_A, C7_03860W_A, SSQ1, C7_04090C_A,
C7_04340C_A, CAG1, CAN2, CAR2, CAS4, CAT1, CAT2, CAT8, CDC19, CDG1, CDR1, CEF3, CEK2, CFL4, CGR1, CGT1, CHA1, CHL4, CHS4, CHT1, CHT3, CHT4, CIT1, CLA4, COX11,
COX15, COX17, COX19, CPA2, CPH1, CRD2, CRG1, CRH11, NGS1, CR_00380W_A, CR_00420W_A, CR_00570W_A, CR_00660W_A, CR_00700W_A, CR_01020C_A, CR_01100C_A, NNF1, CR_01410C_A, BIO4, BIO3, CR_01950W_A, CR_02300C_A, CR_02630C_A, CR_02880W_A, CR_03110W_A,
CR_03120W_A, CR_03190C_A, CR_03240C_A, CR_03250C_A, VHT1, CR_03400W_A, CR_03410W_A, CR_03440W_A, CR_03600C_A, CR_03670W_A, CR_03690W_A, CR_03780C_A, CR_03840C_A, CR_03870W_A, CR_04140W_A, CR_04150W_A, CR_04170W_A, CR_04240C_A, CR_04410W_A, CR_04460C_A, CR_04580W_A, CR_04870C_A, CR_05360C_A, CR_05710C_A, CR_05800C_A,

Regulon: PHO4 regulon
Systematic name: C4_05680W_A
Product: phosphate-sensing transcription factor
